2-amino-9H-pyrido(2,3-b)indole
Bos taurus, Comparative Toxicogenomics Database, MeSH C017822

2-amino-9H-pyrido(2,3-b)indole results in decreased activity of protein:
- PARP1 (PMID 17072025)
